# SLCO1A2
Organism: Homo sapiens
Protein name: Solute carrier organic anion transporter family member 1A2

Ligands in cell-cell communication lists:
1. Taurocholic acid: listed by MetaLinksDB; metabolite inhibition; score 986